Candidate Homo sapiens genes, from OCR of the figure and alias matching: JAK2, SOCS3, GRB2, STAT3, PC, NPY, AGRP, POMC

Caption: Leptin signaling pathways. Leptin binding to LepRb activates JAK2, thus leading to phosphorylation of LepRb on Tyr985, Tyr1077 and Tyr1138. Phospho-Tyr985, -Tyr1077 and-Tyr1138 bind to downstream molecules and activate the JAK2/STAT3, JAK2/STAT5, PI3K/IRS/AKT, and SHP2/MAPK pathways. Phosphorylated STAT3 dimers translocate to the nucleus and induce the transcription of target genes (POMC, SOCS3). SOCS3 inhibits the JAK2/STAT3 pathway by interacting with phospho-Y985 or JAK2 and acting as a feedback inhibitor of leptin signaling. PTP1B also inhibits leptin signaling through dephosphorylation of JAK2. After JAK2 activation, SHP2 binds to phosphor -Y985 in the LepRb and recruits the adaptor protein Grb2, causing activation of the ERK signaling cascade. Leptin also regulates PI3K signaling through IRS phosphorylation. Leptin has also been shown to stimulate the POMC neurons, while inhibit NPY/AGRP. FoxO1 is an important downstream target of PI3K in the leptin signaling pathway. These pathways act coordinately to regulate food intake, energy balance and body weight
Paper: STAT3 phosphorylation in central leptin resistance. Huimin Liu, et al. Nutr Metab (Lond). 2021;18:39. PMC8045279, Fig. 1
Pathway figure: Leptin signaling pathways
